Organism: Gibberella zeae (strain ATCC MYA-4620 / CBS 123657 / FGSC 9075 / NRRL 31084 / PH-1) (Wheat head blight fungus) (Fusarium graminearum)

Sub-pathway: (R)-mevalonate from acetyl-CoA
Step 1 of 3: Acetyl-CoA acetyltransferase ERG10, cytosolic, gene ERG10, UniProt I1RY81, EC 2.3.1.9
  2 acetyl-CoA = acetoacetyl-CoA + CoA [RHEA:21036] PMID:30874562
  Cofactors: K(+)
  Location: Cytoplasm, cytosol
  Evidence for the pathway: curator inference (PMID:30874562)
Step 2 of 3: Hydroxymethylglutaryl-CoA synthase ERG13, gene RGE13, UniProt I1RY35, EC 2.3.3.10
  acetoacetyl-CoA + acetyl-CoA + H2O => (3S)-3-hydroxy-3-methylglutaryl-CoA + CoA + H(+) [RHEA:10188] PMID:30874562
  Evidence for the pathway: curator inference (PMID:30874562)
Step 3 of 3: 3-hydroxy-3-methylglutaryl-coenzyme A reductase 1, gene HMG1, UniProt I1RXX1, EC 1.1.1.34
  (3S)-3-hydroxy-3-methylglutaryl-CoA + 2 NADPH + 2 H(+) => (R)-mevalonate + 2 NADP(+) + CoA [RHEA:15989] PMID:30874562
  Location: Endoplasmic reticulum membrane; Multi-pass membrane protein
  Evidence for the pathway: curator inference (PMID:30874562)

Pathway: (R)-mevalonate biosynthesis (metabolic intermediate biosynthesis) in Gibberella zeae (strain ATCC MYA-4620 / CBS 123657 / FGSC 9075 / NRRL 31084 / PH-1) (Wheat head blight fungus) (Fusarium graminearum).
